ift57 (ZFIN:ZDB-GENE-040614-1)
GO-CAM causal activity model. Organism: Danio rerio.

Annotated activities:
- ift57 acts causally upstream of or within eye photoreceptor cell development [mutant phenotype: PMID 15182712]
- ift57 acts causally upstream of or within cilium assembly [mutant phenotype: PMID 15790966]
- ift57 acts causally upstream of or within photoreceptor cell maintenance [mutant phenotype: PMID 15716491]
- ift57 acts causally upstream of or within epithelial cilium movement involved in extracellular fluid movement [mutant phenotype: PMID 15790966]
- ift57 acts causally upstream of or within regulation of TOR signaling [mutant phenotype: PMID 19008302]
- ift57 acts causally upstream of or within determination of left/right symmetry [genetic interaction: PMID 18056639]
- ift57 acts causally upstream of or within non-motile cilium assembly [mutant phenotype: PMID 15182712]
- ift57 acts causally upstream of or within intraciliary transport [mutant phenotype: PMID 18492793]